Arylacetamide deacetylase (gene AADAC, UniProt Q99PG0, HMDBP12116)

Organism: Mus musculus
EC: 3.-.-.-, 3.1.1.6, 3.5.1.76, 3.1.1.79
Specific function: Displays cellular triglyceride lipase activity in liver, increases the levels of intracellular fatty acids derived from the hydrolysis of newly formed triglyceride stores and plays a role in very low-density lipoprotein assembly (By similarity). Displays serine esterase activity in liver. Deacetylates a variety of arylacetamide substrates, including xenobiotic compounds and procarcinogens, converting them to the primary arylamide compounds and increasing their toxicity.
Domains: Abhydrolase_3 (PF07859)

Associated metabolites:
Diacylglycerol

Gene Ontology:
Biological process: positive regulation of triglyceride catabolic process
Cellular component: integral to membrane; endoplasmic reticulum membrane
Molecular function: hydrolase activity; lipase activity; triglyceride lipase activity; deacetylase activity; serine hydrolase activity

References:
PMID 15489334, PMID 21183079, PMID 11481320, PMID 19654421, PMID 22207054